Signaling pathway of breast cancer download from KEGG website– with targeted genes and pathways from germacrone, curdione, and furanodiene
Predicted molecular targets and pathways for germacrone, curdione, and furanodiene in the treatment of breast cancer using a bioinformatics approach. Qi Kong, et al. Sci Rep. 2017;7:15543. PMC5686110, F2

Candidate Homo sapiens genes, from OCR of the figure and alias matching: REL, KIT, APC
